Reaction: H2O + Isomaltoheptaose <-> alpha-D-Glucose + Isomaltohexaose (SABIO-RK)

Streptococcus mutans: glucan 1,6-alpha-glucosidase (EC 3.2.1.70), dexB (Q99040). Source: Structural elements in dextran glucosidase responsible for high specificity to long chain substrate (PMID 16503208).
  H2O + Isomaltoheptaose => Isomaltohexaose + alpha-D-Glucose; rate law Michaelis-Menten; recombinant; pH 6, 37 °C; concentration(unknown compound) 5.48e-10 to 6.8e-06 M, concentration(Isomaltoheptaose) 0.0002 to 0.064 M, kcat/Km(Isomaltoheptaose) 3.74e+04 M^-1 s^-1, kcat 449 s^-1, Km(Isomaltoheptaose) 0.012 M
  Isomaltoheptaose + H2O => Isomaltohexaose + alpha-D-Glucose
  Isomaltoheptaose + H2O => alpha-D-Glucose + Isomaltohexaose
  H2O + Isomaltoheptaose => Isomaltohexaose + alpha-D-Glucose